Modelling Glycolysis in Trypanosoma brucei, Bakker et al, 1997 (CellML model)

Publication: PMID 9013556

This is the original unchecked version of the model imported from the previous CellML model repository, 24-Jan-2006.
Salivarian trypanosomes are extracellular parasites of the blood and tissue fluids of mammals. When it is within the bloodstream of its host Homo sapiens, Trypanosoma brucei, (the parasite that causes African sleeping disease in humans), displays very simple metabolism. In the bloodstream form (within its host) the parasite lacks a Krebs cycle and oxidative phosphorylation, and its metabolism is restricted to the glycolytic pathway alone. As in all trypansomes, most of the glycolytic enzymes of Trypanosoma brucei are contained within a specialised organelle called a glycosome (see below). In addition to this structural difference beween trypanosomes and other eukaryotic cells, trypanosomes also display differences at the biochemical level of their metabolism. Their glycolitic pathway is simplier, with few side chains and reduced allosteric enzymatic regulation. These differences between the host and parasite metabolism make the glycolytic pathway a potential target for drugs against African sleeping disease.
Most of the glycolytic enzymes of Trypanosoma brucei have been isolated and kinetically characterised. From this experimental data, Bakker et al. developed a mathematical model of trypanosomal glycolysis. Model simulations predict how the steady-state glycolytic flux and metabolite concentrations depend on the substrate and product concentrations and the enzyme-kinetic parameters. The model explains certain aspects of cell physiology, but it does have its limitations. Further experimental data on the transmembrane flux dynamics of metabolites would help to improve the accuracey of the model.
The complete original paper reference is cited below:
Glycolysis in Bloodstream Form Trypanosoma brucei Can Be Understood in Terms of the Kinetics of the Glycolytic Enzymes, Barbara M. Bakker, Paul A. M. Michels, Fred R. Opperdoes, and Hans V. Westerhoff, 1997, The Journal of Biological Chemistry , 272, 3207-3215. (Full text and PDF versions of the article are available to subscribers of the JBC website.) PubMed ID: 9013556
The raw CellML description of the model of trypanosome glycolysis can be downloaded in various formats as described in .

Component volumes
  values: Vc = 0.244 microlitre, Vg = 5.46 microlitre
Component Glc_o
  values: Glc_o = 5 millimolar
Component Glc_i
  d(Glc_i)/dtime = V_glucose_transport - V_HK
Component Glc_6_P_g
  values: Keq_PGI = 0.29
  Glc_6_P_g = hexose_P_g / Keq_PGI
  Keq_PGI = Fru_6_P_g / Glc_6_P_g
Component Fru_6_P_g
  Fru_6_P_g = hexose_P_g / Glc_6_P_g
Component hexose_P_g
  d(hexose_P_g)/dtime = V_HK - V_PFK
Component Fru_1_6_BP_g
  d(Fru_1_6_BP_g)/dtime = V_PFK - V_ALD
Component GA_3_P_g
  GA_3_P_g = Keq_TIM * DHAP_g
Component triose_P
  d(triose_P)/dtime = 2 * V_ALD + V_GPO - (V_GAPDH + V_GDH)
Component one_three_BPGA_g
  d(one_three_BPGA_g)/dtime = V_GAPDH - V_PGK
Component three_PGA
  values: Keq_PGM = 0.187, Keq_ENO = 6.7
  three_PGA = N * (1 + Vc / Vg) / (1 + (1 + Keq_PGM + Keq_PGM * Keq_ENO) * Vc / Vg)
Component two_PGA_c
  two_PGA_c = Keq_PGM * three_PGA
Component N
  d(N)/dtime = V_PGK - V_PYK
Component PEP_c
  PEP_c = Keq_ENO * two_PGA_c
Component PYR_c
  d(PYR_c)/dtime = V_PYK - V_pyruvate_transport
Component DHAP_c
  values: Keq_TIM = 0.045
  DHAP_c = (-(Q * (1 + Keq_TIM) + Vc / Vg * C5 - triose_P * (1 + Vc / Vg) * Keq_TIM) + ((Q * (1 + Keq_TIM) + Vc / Vg * C5 - triose_P * (1 + Vc / Vg) * Keq_TIM)^2 - 4 * Keq_TIM * Vc / Vg * (-triose_P) * (1 + Vc / Vg + C5))^0.5) / (2 * Keq_TIM * Vc / Vg)
Component DHAP_g
  DHAP_g = Q * DHAP_c / (C5 + Keq_TIM * DHAP_c)
Component Q
  Q = DHAP_g + GA_3_P_g + Gly_3_P_g
Component Gly_3_P_c
  Gly_3_P_c = C5 - DHAP_c
Component Gly_3_P_g
  Gly_3_P_g = Q - (DHAP_g + GA_3_P_g)
Component NAD_g
  NAD_g = C3 - NADH_g
Component NADH_g
  d(NADH_g)/dtime = V_GAPDH - V_GDH
Component P_g
  d(P_g)/dtime = V_PGK + V_GK - (V_HK + V_PFK)
Component P_c
  d(P_c)/dtime = V_PYK - V_ATP_utilisation
Component ATP_g
  values: Keq_AK = 0.442
  ATP_g = (C1 - (-P_g * (1 - 4 * Keq_AK)) + ((C1 - (-P_g * (1 - 4 * Keq_AK)))^2 - 4 * (1 - 4 * Keq_AK) * (-Keq_AK) * P_g^2)^0.5) / (2 * (1 - 4 * Keq_AK))
Component ATP_c
  values: Keq_AK = 0.442
  ATP_c = (C1 - (-P_c * (1 - 4 * Keq_AK)) + ((C1 - (-P_c * (1 - 4 * Keq_AK)))^2 - 4 * (1 - 4 * Keq_AK) * (-Keq_AK) * P_c^2)^0.5) / (2 * (1 - 4 * Keq_AK))
Component ADP_g
  ADP_g = P_g - 2 * ATP_g
Component ADP_c
  ADP_c = P_c - 2 * ATP_c
Component AMP_g
  AMP_g = C1 - (ATP_g + ADP_g)
Component AMP_c
  AMP_c = C2 - (ATP_c + ADP_c)
Component C1
  values: C1 = 4 millimolar
  C1 = ATP_g + ADP_g + AMP_g
Component C2
  values: C2 = 4 millimolar
  C2 = ATP_c + ADP_c + AMP_c
Component C3
  values: C3 = 4 millimolar
  C3 = NADH_g + NAD_g
Component C4
  values: C4 = 45 millimolar
  C4 = Gly_3_P_g + DHAP_g + Glc_6_P_g + Fru_6_P_g + 2 * Fru_1_6_BP_g + GA_3_P_g + one_three_BPGA_g + 2 * ATP_g + ADP_g
Component C5
  values: C5 = 5 millimolar
  C5 = Gly_3_P_c + DHAP_c
Component V_glucose_transport
  values: K_Glc = 2 millimolar, alpha = 0.75, V_glucose_transport_max = 106.2 flux
  V_glucose_transport = V_glucose_transport_max * (Glc_o - Glc_i) / (K_Glc + Glc_o + Glc_i + alpha * Glc_o * Glc_i / K_Glc)
Component V_pyruvate_transport
  values: K_pyruvate = 1.96 millimolar, V_pyruvate_transport_max = 200 flux
  V_pyruvate_transport = V_pyruvate_transport_max * PYR_c / K_pyruvate * (1 + PYR_c / K_pyruvate)
Component V_GPO
  values: K_Gly_3_P = 1.7 millimolar, V_GPO_max = 200 flux
  V_GPO = V_GPO_max * Gly_3_P_c / K_Gly_3_P * (1 + Gly_3_P_c / K_Gly_3_P)
Component V_HK
  values: K_Glc_i = 0.1 millimolar, K_Glc_6_P_g = 12 millimolar, K_ATP = 0.116 millimolar, K_ADP = 0.126 millimolar, V_HK_max = 625 flux
  V_HK = V_HK_max * Glc_i / K_Glc_i / (1 + Glc_i / K_Glc_i + Glc_6_P_g / K_Glc_6_P_g) * ATP_g / K_ATP / (1 + ATP_g / K_ATP + ADP_g / K_ADP)
Component V_GAPDH
  values: K_NAD = 0.45 millimolar, K_GA_3_P = 0.15 millimolar, K_1_3_BPGA = 0.1 millimolar, K_NADH = 0.02 millimolar, V_GAPDH_max_plus = 1470 flux, V_GAPDH_max_ratio = 0.67
  V_GAPDH = V_GAPDH_max_plus * GA_3_P_g / K_GA_3_P * (NAD_g / K_NAD - V_GAPDH_max_ratio) * one_three_BPGA_g / K_1_3_BPGA * NADH_g / K_NADH / ((1 + GA_3_P_g / K_GA_3_P + one_three_BPGA_g / K_1_3_BPGA) * (1 + NAD_g / K_NAD + NADH_g / K_NADH))
Component V_PGK
  values: K_ADP = 0.1 millimolar, K_1_3_BPGA = 0.05 millimolar, K_3_PGA = 1.62 millimolar, K_ATP = 0.29 millimolar, V_PGK_max_plus = 640 flux, V_PGK_max_ratio = 0.029
  V_PGK = V_PGK_max_plus * one_three_BPGA_g / K_1_3_BPGA * (ADP_g / K_ADP - V_PGK_max_ratio) * three_PGA / K_3_PGA * ATP_g / K_ATP / ((1 + one_three_BPGA_g / K_1_3_BPGA + three_PGA / K_3_PGA) * (1 + ADP_g / K_ADP + ATP_g / K_ATP))
Component V_GK
  values: K_ADP = 0.12 millimolar, K_Gly_3_P = 5.1 millimolar, K_glycerol = 0.12 millimolar, K_ATP = 0.19 millimolar, V_GK_max_plus = 0 flux, V_GK_max_ratio = 167
  V_GK = V_GK_max_plus * Gly_3_P_g / K_Gly_3_P * (ADP_g / K_ADP - V_GK_max_ratio) * glycerol_g / K_glycerol * ATP_g / K_ATP / ((1 + Gly_3_P_g / K_Gly_3_P + glycerol_g / K_glycerol) * (1 + ADP_g / K_ADP + ATP_g / K_ATP))
Component V_GDH
  values: K_NADH = 0.01 millimolar, K_Gly_3_P = 2 millimolar, K_DHAP = 0.1 millimolar, K_NAD = 0.4 millimolar, V_GDH_max_plus = 533 flux, V_GDH_max_ratio = 0.28
  V_GDH = V_GDH_max_plus * DHAP_g / K_DHAP * (NADH_g / K_NADH - V_GDH_max_ratio) * Gly_3_P_g / K_Gly_3_P * NAD_g / K_NAD / ((1 + DHAP_g / K_DHAP + Gly_3_P_g / K_Gly_3_P) * (1 + NADH_g / K_NADH + NAD_g / K_NAD))
Component V_PFK
  values: Ki_1 = 15.8 millimolar, Ki_2 = 10.7 millimolar, Km_Fru_6_P = 0.82 millimolar, Km_ATP = 0.026 millimolar, V_PFK_max = 780 flux
  V_PFK = V_PFK_max * Ki_1 / (Fru_1_6_BP_g + Ki_1) * Fru_6_P_g / Km_Fru_6_P / (1 + Fru_6_P_g / Km_Fru_6_P + Fru_1_6_BP_g / Ki_2) * ATP_g / Km_ATP / (1 + ATP_g / Km_ATP)
Component V_PYK
  values: Km_ADP = 0.114 millimolar, n = 2.5, V_PYK_max = 2600 flux
  V_PYK = V_PYK_max * (PEP_c / Km_PEP)^n / (1 + (PEP_c / Km_PEP)^n) * ADP_c / Km_ADP / (1 + ADP_c / Km_ADP)
  Km_PEP = 0.34 * (1 + ATP_c / 0.57 + ADP_c / 0.64)
Component V_ALD
  values: Km_GA_3_P = 0.067 millimolar, Ki_GA_3_P = 0.098 millimolar, Km_DHAP = 0.015 millimolar, V_ALD_max_plus = 780 flux, V_ALD_max_ratio = 1.19
  V_ALD = V_ALD_max_plus * (Fru_1_6_BP_g / Km_Fru_1_6_BP - V_ALD_max_ratio * GA_3_P_g / DHAP_g * Km_GA_3_P * Km_DHAP) / (1 + Fru_1_6_BP_g / Km_Fru_1_6_BP + GA_3_P_g / Km_GA_3_P + DHAP_g / Km_DHAP + Fru_1_6_BP_g * GA_3_P_g / (Km_Fru_1_6_BP * Ki_GA_3_P) + DHAP_g * GA_3_P_g / (Km_DHAP * Km_GA_3_P))
  Km_Fru_1_6_BP = 0.009 * (1 + ATP_g / 0.68 + ADP_g / 1.51 + AMP_g / 3.65)
Component V_ATP_utilisation
  values: k = 50 flux
  V_ATP_utilisation = k * ATP_c / ADP_c